rhamnulose-1-phosphate aldolase (Rhamnulose-1-phosphate aldolase, rhaD, UniProt P32169)

Organism: Escherichia coli K-12
EC: 4.1.2.19
Copies in the complex: 4

Reactions catalysed:
L-rhamnulose 1-phosphate => Dihydroxyacetone phosphate + (S)-lactaldehyde

Function:
Involved in metal ion binding. Catalyzes the reversible cleavage of L-rhamnulose-1- phosphate to dihydroxyacetone phosphate (DHAP) and L-lactaldehyde.